Target: KCNJ2
Organism: Homo sapiens
Identifier: P63252
Protein name: Inward rectifier potassium channel 2

Regulation collected from pathway and interaction resources:
CASK (Peripheral plasma membrane protein CASK) acts on KCNJ2 [HPRD, PhosphoPoint; PMID 15024025]
PRKACA (cAMP-dependent protein kinase catalytic subunit alpha) inhibits KCNJ2 [PhosphoSite, SIGNOR, iPTMnet; PMID 19843922]
TRAK2 (Trafficking kinesin-binding protein 2) activates KCNJ2 [HPRD, Lit-BM-17, Wang; PMID 16895905]
Signalling regulators without a cited paper, each inhibits KCNJ2: EDNRA [KEGG]
AR (Androgen receptor) regulates transcription of KCNJ2 [HTRIdb; PMID 20610535]
SP1 (Transcription factor Sp1) induces transcription of KCNJ2 [ExTRI, GEREDB, NTNU.Curated; PMID 9712915]
SP3 (Transcription factor Sp3) induces transcription of KCNJ2 [ExTRI, GEREDB, NTNU.Curated; PMID 9712915]
Transcription factors without a cited paper, each regulates transcription of KCNJ2: E2F1 [PAZAR, RegNetwork, TRED, DoRothEA confidence A]
hsa-miR-1-3p targets the mRNA of KCNJ2 [miR2Disease, miRTarBase, miRecords; PMID 17401374, 19775284, 28112313]
hsa-miR-212-3p targets the mRNA of KCNJ2 [miRTarBase; PMID 22880819]
Phosphorylation at Ser425 by PRKACA [PhosphoSite]
Binding partners, no direction known: AKAP5 [HPRD, SPIKE; PMID 11287423, 17145710]; ARL13B [HuRI, IntAct; PMID 32296183]; DLG1 [HINT, HPRD; PMID 11181181, 30126976]; DLG2 [CA1, HPRD, Wang; PMID 15304517, 8755482]; DLG4 [CA1, HINT, HPRD, LMPID, Wang; PMID 8893032, 10627592, 32652058]; FLNA [HPRD, SPIKE; PMID 12923176, 17145710]; KCNJ18 [HuRI, IntAct; PMID 32296183]; KCNJ2 [HINT, HuRI; PMID 36149965]

Intercellular roles and location: ion channel, peripheral, plasma membrane, receptor, transmembrane, transporter